pathway: Linoleic acid metabolism

ModelSEED model template for human. Each reaction is followed by the functional roles that bring it into a model.

O2 + Linoleate <=> 13(S)-HPODE (rxn02590; conditional)
  requires: linoleate 13S-lipoxygenase (EC 1.13.11.12) OR arachidonate 15-lipoxygenase (EC 1.13.11.33)
Linoleate <=> (9Z,11E)-Octadecadienoic acid (rxn02591; conditional)
O2 + Linoleate <=> (9Z,12Z)-(11S)-11-Hydroperoxyoctadeca-9,12-dienoate (rxn03984; conditional)
  requires: linoleate 11-lipoxygenase (EC 1.13.11.45)
NADPH + O2 + H+ + Linoleate <=> H2O + NADP + 9(10)-EpOME (rxn04861; conditional)
  requires: unspecific monooxygenase (EC 1.14.14.1)
H2O + 9(10)-EpOME <=> 9,10-DHOA (rxn04925; conditional)
NADPH + O2 + H+ + Linoleate <=> H2O + NADP + 12(13)-EpOME (rxn04862; conditional)
  requires: unspecific monooxygenase (EC 1.14.14.1)
H2O + 12(13)-EpOME <=> 12,13-DHOA (rxn04924; conditional)
O2 + Linoleate <=> 9(S)-HPOD (rxn04863; conditional)
NAD + 13(S)-HODE <=> NADH + H+ + 13-KODE (rxn04864; gapfilling)
O2 + Linoleate <=> 8(R)-HPODE (rxn04867; conditional)
  requires: linoleate diol synthase (EC 1.13.11.44)
8(R)-HPODE <=> (7S,8S)-DiHODE (rxn04868; conditional)
  requires: linoleate diol synthase (EC 1.13.11.44)
O2 + Linoleate => (8E,10R,12Z)-10-Hydroperoxy-8,12-octadecadienoate (rxn16652; gapfilling)
NADPH + O2 + H+ + Linoleate => H2O + NADP + Vernolic acid (rxn37427; gapfilling)
8(R)-HPODE => 5S,8R-DiHODE (rxn16743; gapfilling)